Long non‐coding RNA HOTAIR/microRNA‐761 sponge regulates PPME1 and further influences cell biological functions in thyroid carcinoma
Long non‐coding RNA HOTAIR/microRNA‐761 sponge regulates PPME1 and further influences cell biological functions in thyroid carcinoma. Runsheng Guo, et al. Laryngoscope Investig Otolaryngol. 2021 Jun;6(3):438-445. PMC8223458, F5

HOTAIR competitively binds to miR‐761, thereby promoting PPME1 expression, activating Erk signaling pathway

Candidate Homo sapiens genes, from OCR of the figure and alias matching: HOTAIR, AGO2, MIR761, PPME1
Candidate Mus musculus genes, from OCR of the figure and alias matching: Hotair, Ago2, Ppme1
